L-lysine degradation VIII (MetaCyc pathway; reactions matched in BKMS-react)

1. L-lysine + NAD+ + H2O = (S)-2-amino-6-oxohexanoate + NADH + H+ + NH3
   enzyme: lysine 6-dehydrogenase (EC 1.4.1.18); no enzyme assigned
   note: first step of two-step reaction (see R10054, R00446+R02317); natural substrates
   ids: KEGG R00446; MetaCyc RXN-8808; BRENDA BR36866,BS258926
2. (S)-2-aminoadipate 6-semialdehyde = (S)-2,3,4,5-tetrahydropiperidine-2-carboxylate + H2O
   enzyme: L-aminoadipate-semialdehyde dehydrogenase (EC 1.2.1.31) [Homo sapiens ALDH7A1; Mus musculus Aldh7a1; Saccharomyces cerevisiae S288C LYS2]; lysine 6-dehydrogenase (EC 1.4.1.18);  (EC SPONTANEOUS)
   note: spontaneous   the second step of two-step reaction (see R10054, R00446+R02317)   the first step of two-step reaction (see R03102, R02317+R11231 / R03103, R02317+R11232); natural substrates
   ids: KEGG R02317; MetaCyc RXN-8173; BRENDA BS413149
Gene names in square brackets are Swiss-Prot proteins with that EC number.